TRNA-queuosine biosynthesis in Legionella pneumophila (strain Lens)

Class: tRNA modification

Member: S-adenosylmethionine:tRNA ribosyltransferase-isomerase, gene queA (lpl1980), UniProt Q5WV37, EC 2.4.99.17
  7-aminomethyl-7-carbaguanosine(34) in tRNA + S-adenosyl-L-methionine = epoxyqueuosine(34) in tRNA + adenine + L-methionine + 2 H(+) [RHEA:32155]
  Location: Cytoplasm
  Function: Transfers and isomerizes the ribose moiety from AdoMet to the 7-aminomethyl group of 7-deazaguanine (preQ1-tRNA) to give epoxyqueuosine (oQ-tRNA).
  Evidence for the pathway: by sequence model
Member: NADPH-dependent 7-cyano-7-deazaguanine reductase, gene queF (lpl0654), UniProt Q5WYT2, EC 1.7.1.13
  7-aminomethyl-7-carbaguanine + 2 NADP(+) = 7-cyano-7-carbaguanine + 2 NADPH + 3 H(+) [RHEA:13409]
  Location: Cytoplasm
  Evidence for the pathway: by sequence model
